Molybdopterin biosynthesis in Yersinia pestis bv. Antiqua (strain Antiqua)

Class: Cofactor biosynthesis

Member: Cyclic pyranopterin monophosphate synthase, gene moaC (YPA_1067), UniProt Q1C938, EC 4.6.1.17
  (8S)-3',8-cyclo-7,8-dihydroguanosine 5'-triphosphate = cyclic pyranopterin phosphate + diphosphate [RHEA:49580]
  Evidence for the pathway: by sequence model
